perfluorohexanoic acid
Homo sapiens, Comparative Toxicogenomics Database, MeSH C479228

Perfluorohexanoic acid results in increased expression of mRNA:
- ABCA1, ACOT2, CYP4A11, EHHADH, FASN, GPAM, HMGCS1, MTTP, NFE2L2, NR1I2, NR1I3, PCK2, PPARA, SOD1, SREBF1, SULT2A1 (PMID 35337807)
- ACSL1, ANGPTL4, APOA2, APOA5, CPT1A, CYP2B6, FABP1, HADHA, MBL2, PLIN2, POR, PPARD, SCD, SLC25A34, TXNIP (PMID 23567314)
- CCL20, CYP3A4 (PMID 38117326)

Perfluorohexanoic acid binds to protein:
- PPARA, PPARG (PMID 35752307)
- ALB (PMID 38518100)

Perfluorohexanoic acid results in increased activity of protein:
- PPARA, PPARG (PMID 23391484)
- NR1I2 (PMID 28115241)

Perfluorohexanoic acid results in decreased expression of mRNA:
- CYP7A1 (PMID 23567314)
- RAG2 (PMID 38549690)

Interactions in context:
- perfluorohexanoic acid promotes the reaction [Dihydrotestosterone results in increased activity of AR protein] (PMID 29601859)
- perfluorohexanoic acid binds to and results in decreased activity of PTPN11 protein (PMID 27572461)
- SLC22A11 protein affects the uptake of perfluorohexanoic acid (PMID 35835357)
- SLC22A12 protein affects the uptake of perfluorohexanoic acid (PMID 35835357)
- perfluorohexanoic acid affects the reaction [Thyroxine binds to TTR protein] (PMID 27528273)
- perfluorohexanoic acid inhibits the reaction [Thyroxine binds to TTR protein] (PMID 39365753)

Effects on cell and tissue processes:
- perfluorohexanoic acid results in decreased cellular metabolic process, in Liver, Cell Line, Tumor (PMID 38117326)
- [[perfluorooctane sulfonic acid co-treated with perfluorooctanoic acid co-treated with perfluorohexanoic acid] results in increased exosomal secretion] which results in increased miRNA transport, in Liver, Hep G2 Cells, Extracellular Vesicles (PMID 37851381)
- perfluorohexanoic acid results in increased positive regulation of cell population proliferation, in Liver, Hepatocytes (PMID 35337807)
- perfluorohexanoic acid results in increased positive regulation of reactive oxygen species biosynthetic process, in Hep G2 Cells (PMID 36075290)
- perfluorohexanoic acid affects regulation of mitochondrial membrane potential, in Trophoblasts (PMID 35548680)
- perfluorohexanoic acid inhibits the reaction [[Tetradecanoylphorbol Acetate results in increased respiratory burst] which results in increased abundance of Reactive Oxygen Species], in HL-60 Cells (PMID 36788734)
